XELOX
Homo sapiens, Comparative Toxicogenomics Database, MeSH C519688

Interactions in context:
- DPYD protein affects the susceptibility to XELOX (PMID 16292536)
